Tolpropamine H1-Antihistamine Action (SMP0062621, PW063576)

Organism: Homo sapiens
Category: Metabolite Pathway / Drug Action

Description:
Tolpropamine is an alkylamine H1-antihistamine. H1-antihistamines interfere with the agonist action of histamine at the H1 receptor and are administered to attenuate inflammatory process in order to treat conditions such as allergic rhinitis, allergic conjunctivitis, and urticaria. Reducing the activity of the NF-κB immune response transcription factor through the phospholipase C and the phosphatidylinositol (PIP2) signalling pathways also decreases antigen presentation and the expression of pro-inflammatory cytokines, cell adhesion molecules, and chemotactic factors. Furthermore, lowering calcium ion concentration leads to increased mast cell stability which reduces further histamine release. First-generation antihistamines readily cross the blood-brain barrier and cause sedation and other adverse central nervous system (CNS) effects (e.g. nervousness and insomnia). Second-generation antihistamines are more selective for H1-receptors of the peripheral nervous system (PNS) and do not cross the blood-brain barrier. Consequently, these newer drugs elicit fewer adverse drug reactions.

Steps:
1. Transport: Calcium [Endoplasmic Reticulum] => Calcium [Cytoplasm]; transporter: Inositol 1,4,5-trisphosphate receptor type 1 (ITPR1)
2. Histamine H1 receptor (Homo sapiens)_Gαq (Homo sapiens)_Guanosine diphosphate_Gβγ (Homo sapiens) (HRH1, GNAQ, GNB1, GNG2) => Histamine_Histamine H1 receptor (Homo sapiens) (HRH1) + Guanosine triphosphate_Gαq (Homo sapiens) (GNAQ) + Gβγ (GNB1, GNG2); in Cell Membrane
3. Water + phosphatidylinositol 4,5-bisphosphate => 1,2-diacyl-sn-glycerol + Inositol 1,4,5-trisphosphate; enzyme: 1-phosphatidylinositol 4,5-bisphosphate phosphodiesterase beta-1 (PLCB1); in Cell Membrane

Regulation:
[Guanosine triphosphate:Gαq] activates (+) Phospholipase C, beta 1
Histamine activates (+) [Histamine H1 receptor:Gαq:Guanosine diphosphate:Gβγ]
1,2-Diacyl-sn-glycerol activates (+) protein kinase C beta
Inositol 1,4,5-trisphosphate activates (+) Inositol 1,4,5-trisphosphate receptor type 1 (ITPR1)
protein kinase C beta activates (+) Nuclear factor NF-kappa-B p105 subunit (NFKB1)
Calcium activates (+) protein kinase C beta
Tolpropamine inhibits (-) [Histamine:Histamine H1 receptor]

Linked pathways:
Mast Cells Release Histamine via Histamine

Proteins:
Gβ (GNB1, P62873); Protein kinase C beta type (PRKCB, P05771); Inositol 1,4,5-trisphosphate receptor type 1 (ITPR1, Q14643); Guanine nucleotide-binding protein G(q) subunit alpha (GNAQ, P50148); 1-phosphatidylinositol 4,5-bisphosphate phosphodiesterase beta-1 (PLCB1, Q9NQ66); Gγ (GNG2, P59768); Nuclear factor NF-kappa-B p105 subunit (NFKB1, P19838); Histamine H1 receptor (HRH1, P35367)

Metabolites:
1,2-diacyl-sn-glycerol; Calcium; Guanosine diphosphate; Guanosine triphosphate; Histamine; Inositol 1,4,5-trisphosphate; Tolpropamine; Water; phosphatidylinositol 4,5-bisphosphate

References:
PMID 22035879, PMID 7913608, PMID 2174351, PMID 7680815, PMID 11118617, PMID 10760467, PMID 9628581, PMID 27108799, PMID 3095147, PMID 16710414, PMID 10833460, PMID 17974005